Reaction: ATP + Lys-Lys-Arg-Asn-Arg-Thr-Leu-Ser-Val <-> ADP + Lys-Lys-Arg-Asn-Arg-Thr-Leu-Ser-phosphate-Val (SABIO-RK)

Homo sapiens: non-specific serine/threonine protein kinase (EC 2.7.11.1).
  - Lys-Lys-Arg-Asn-Arg-Thr-Leu-Ser-Val + ATP => Lys-Lys-Arg-Asn-Arg-Thr-Leu-Ser-phosphate-Val + ADP; rate law Michaelis-Menten; recombinant; pH 7.5, 30 °C; concentration(ATP) 0.0001 M, Km(Lys-Lys-Arg-Asn-Arg-Thr-Leu-Ser-Val) 0.000388 M, Vmax 5.5e-06 mol s^-1 g^-1, concentration(unknown compound) 3.333e-09 M s^-1